EC 1.2.1.57: butanal dehydrogenase (BRENDA)
Synonyms: BCD, Bld, Bldh, Butyraldehyde dehydrogenase, butyryl CoA dehydrogenase, CoA-acylating aldehyde dehydrogenase, CoA-acylating butyraldehyde dehydrogenase, coenzyme A-acylating aldehyde dehydrogenase, PduP, Tthe_1660
KEGG pathways: Benzoate degradation; Butanoate metabolism; Microbial metabolism in diverse environments; Phenylalanine metabolism; Propanoate metabolism; Pyruvate metabolism
MetaCyc pathways: (S)-propane-1,2-diol degradation; 2-aminoethylphosphonate degradation I; 2-deoxy-D-ribose degradation I; 2-deoxy-alpha-D-ribose 1-phosphate degradation; 2-hydroxypenta-2,4-dienoate degradation; L-threonine degradation IV; acetylene degradation (anaerobic); androstenedione degradation I (aerobic); ethanol degradation I; ethanolamine utilization; heterolactic fermentation; mixed acid fermentation; pyruvate fermentation to butanol I; pyruvate fermentation to butanol II (engineered); pyruvate fermentation to ethanol I; pyruvate fermentation to ethanol III; pyruvate fermentation to hexanol (engineered); sulfoacetaldehyde degradation IV; superpathway of fermentation (Chlamydomonas reinhardtii); triethylamine degradation
BRENDA pathways: 3-phenylpropionate degradation; aerobic toluene degradation; androgen and estrogen metabolism; ethanol fermentation; propanol degradation; threonine metabolism

Protein in Clostridium saccharoperbutylacetonicum: studied in [Hwang 2014, Lan 2013]
Natural substrates and products in Clostridium saccharoperbutylacetonicum: 4-hydroxybutanoyl-CoA + NADH + H+ -> 4-hydroxybutanal + CoA + NAD+ [Hwang 2014]; 4-hydroxybutanoyl-CoA + NADPH + H+ -> 4-hydroxybutanal + CoA + NADP+ [Hwang 2014]; butanoyl-CoA + NADH + H+ -> butanal + CoA + NAD+ [Hwang 2014]; butanoyl-CoA + NADPH + H+ -> butanal + CoA + NADP+ [Hwang 2014]; acetyl-CoA + NADH + H+ <=> acetaldehyde + CoA + NAD+ (low activity) [Lan 2013]; butanoyl-CoA + NADH + H+ <=> butanal + CoA + NAD+ (best substrate) [Lan 2013]
Cofactors in Clostridium saccharoperbutylacetonicum: NADH [Hwang 2014, Lan 2013]; NADPH [Hwang 2014]
KM in Clostridium saccharoperbutylacetonicum: no Michaelis-Menten behaviour [Hwang 2014, Lan 2013]
Specific activity in Clostridium saccharoperbutylacetonicum: 0.49 µmol/min/mg (with butanoyl-CoA, pH 7.15, 30°C) [Lan 2013]
Function in Clostridium saccharoperbutylacetonicum: metabolism (the enzyme is part of the 1,4-butanediol biosynthesis pathway, overview) [Hwang 2014]; metabolism (the oxygen sensitivity of CoA-acylating aldehyde dehydrogenase appears to be a key limiting factor for cyanobacteria to produce alcohols through the CoA-dependent route) [Lan 2013]
Variants in Clostridium saccharoperbutylacetonicum: A176T (random mutagenesis, the mutant shows reduced activity compared to the wild-type enzyme) [Hwang 2014]; A467S (random mutagenesis, the mutant shows similar activity compared to the wild-type enzyme) [Hwang 2014]; K279R (random mutagenesis, the mutant shows reduced activity compared to the wild-type enzyme) [Hwang 2014]; L273C (site-directed mutagenesis, the mutant shows about 2fold increased activity compared to the wild-type enzyme) [Hwang 2014]; L273I (random mutagenesis, the mutant shows about 3.5fold increased activity compared to the wild-type enzyme) [Hwang 2014]; L273M (site-directed mutagenesis, the mutant shows about 2fold increased activity compared to the wild-type enzyme) [Hwang 2014]; L273S (site-directed mutagenesis, the mutant shows slightly increased activity compared to the wild-type enzyme) [Hwang 2014]; L273T (site-directed mutagenesis, the mutant shows about 4fold increased activity compared to the wild-type enzyme) [Hwang 2014]; L273V (site-directed mutagenesis, the mutant shows slightly increased activity compared to the wild-type enzyme) [Hwang 2014]; M371R (random mutagenesis, the mutant shows highly reduced activity compared to the wild-type enzyme) [Hwang 2014]; to fit enzyme Bld into the non-natural 1,4-butanediol pathway, it is engineered through random mutagenesis, library construction. Five Bld mutants are isolated using a colorimetric Schiff's reagent-based method. Subsequent site-directed mutagenesis of Bld generates the two best Bld mutants, L273I and L273T, which produce 1,4-butanediol titers fourfold greater than those of wild-type Bld. Butyraldehyde dehydrogenase (Bld) and butanol dehydrogenase (Bdh) of Clostridium saccharoperbutylacetonicum are selected as a substitute for the bifunctional AdhE2 in the reconstructed 1,4-butanediol biosynthesis pathway in Escherichia coli, coexpression of diverse involved genes in Escherichia coli [Hwang 2014]; N409T (random mutagenesis, the mutant shows similar activity compared to the wild-type enzyme) [Hwang 2014]
pH optimum in Clostridium saccharoperbutylacetonicum: 7.15 (assay at) [Lan 2013]
Temperature optimum in Clostridium saccharoperbutylacetonicum: 30 °C (assay at) [Lan 2013]
Oxidation stability in Clostridium saccharoperbutylacetonicum: the enzyme is oxygen-tolerant [Lan 2013]
Cloning in Clostridium saccharoperbutylacetonicum: gene bld, butyraldehyde dehydrogenase gene of Clostridium saccharoperbutylacetonicum is coexpresses with diverse involved genes in Escherichia coli for the reconstruction of 1,4-butanediol biosynthesis pathway in Escherichia coli, recombinant expression of His-tagged wild-type and mutant enzymes in Escherichia coli strain BL21(DE3) [Hwang 2014]; gene bldh, recombinant expression in Escherichia coli strain JCL166, strain JCL166 cannot grow anaerobically unless complemented by an exogenous fermentation pathway such as n-butanol biosynthesis. Recombinant coexpression of PduP with the enzymes of the n-butanol synthesis pathway in Synechococcus elongatus strain PCC 7942 results in autotrophic n-butanol production [Lan 2013]
Names used in Clostridium saccharoperbutylacetonicum: Bld [Hwang 2014]; Butyraldehyde dehydrogenase [Hwang 2014]; Bldh [Lan 2013]; CoA-acylating aldehyde dehydrogenase [Lan 2013]; coenzyme A-acylating aldehyde dehydrogenase [Lan 2013]

Protein in Clostridium acetobutylicum: studied in [Palosaari 1988]
Substrates and products in Clostridium acetobutylicum: acetaldehyde + CoA + NAD+ <=> acetyl-CoA + NADH [Palosaari 1988]; butanal + CoA + NAD+ <=> butanoyl-CoA + NADH (r) [Palosaari 1988]; butanal + CoA + NAD+ <=> butanoyl-CoA + NADH (affinity for NAD+ or NADH is greater than for NADP+ or NADPH) [Palosaari 1988]; butanal + CoA + NADP+ <=> butanoyl-CoA + NADPH (r) [Palosaari 1988]; butanal + CoA + NADP+ <=> butanoyl-CoA + NADPH (affinity for NAD+ or NADH is greater than for NADP+ or NADPH) [Palosaari 1988]; hexanal + CoA + NAD+ <=> hexanoyl-CoA + NADH [Palosaari 1988]; propionaldehyde + NAD+ <=> propanoyl-CoA + NADH [Palosaari 1988]
Inhibitors (-) in Clostridium acetobutylicum: CoASH (at 0.3 mM) [Palosaari 1988]
KM in Clostridium acetobutylicum: 0.003 mM for NADH [Palosaari 1988]; 0.04 mM for NADPH [Palosaari 1988]; 0.045 mM for butanoyl-CoA (CoA) [Palosaari 1988]; 0.055 mM for acetyl-CoA [Palosaari 1988]; 0.16 mM for NAD+ [Palosaari 1988]; 0.37 mM for hexanal [Palosaari 1988]; 1.6 mM for Butanal [Palosaari 1988]; 2 mM for NADP+ [Palosaari 1988]; 6.7 mM for propionaldehyde [Palosaari 1988]; 7.2 mM for acetaldehyde [Palosaari 1988]
Specific activity in Clostridium acetobutylicum: 11.1 µmol/min/mg [Palosaari 1988]
Subunits in Clostridium acetobutylicum: dimer (2 * 56000, SDS-PAGE) [Palosaari 1988]
Molecular weight in Clostridium acetobutylicum: 56000 Da (2 * 56000, SDS-PAGE) [Palosaari 1988]; 115000 Da (gel filtration) [Palosaari 1988]
pH optimum in Clostridium acetobutylicum: 7 (formation of butyraldehyde) [Palosaari 1988]; 9 (formation of butyryl-CoA) [Palosaari 1988]
Stability in Clostridium acetobutylicum: 2-mercaptoethanol or dithiothreitol helps to maintain enzyme activity [Palosaari 1988]
Storage in Clostridium acetobutylicum: 0°C, half-life: 3 days, enzyme in crude extract [Palosaari 1988]

Protein in Levilactobacillus brevis: studied in [Lan 2013]
Natural substrates and products in Levilactobacillus brevis: acetyl-CoA + NADH + H+ <=> acetaldehyde + CoA + NAD+ [Lan 2013]; butanoyl-CoA + NADH + H+ <=> butanal + CoA + NAD+ [Lan 2013]
Substrates and products in Levilactobacillus brevis: substrate chain length specificity of the enzyme is C2-C12, highest activity with C6 substrate, overview [Lan 2013]
Cofactors in Levilactobacillus brevis: NADH [Lan 2013]
KM in Levilactobacillus brevis: 0.076 mM for acetyl-CoA (recombinant enzyme, pH 7.15, 30°C) [Lan 2013]; 0.534 mM for butanoyl-CoA (recombinant enzyme, pH 7.15, 30°C) [Lan 2013]
kcat in Levilactobacillus brevis: 0.26 s-1 for acetyl-CoA (recombinant enzyme, pH 7.15, 30°C) [Lan 2013]; 3.37 s-1 for butanoyl-CoA (recombinant enzyme, pH 7.15, 30°C) [Lan 2013]
kcat/KM in Levilactobacillus brevis: 3 mM-1 s-1 for acetyl-CoA (recombinant enzyme, pH 7.15, 30°C) [Lan 2013]; 6 mM-1 s-1 for butanoyl-CoA (recombinant enzyme, pH 7.15, 30°C) [Lan 2013]
Specific activity in Levilactobacillus brevis: 2.5 µmol/min/mg (with butanoyl-CoA, pH 7.15, 30°C) [Lan 2013]
Function in Levilactobacillus brevis: metabolism (the oxygen sensitivity of CoA-acylating aldehyde dehydrogenase appears to be a key limiting factor for cyanobacteria to produce alcohols through the CoA-dependent route) [Lan 2013]
pH optimum in Levilactobacillus brevis: 7.15 (assay at) [Lan 2013]
Temperature optimum in Levilactobacillus brevis: 30 °C (assay at) [Lan 2013]
Oxidation stability in Levilactobacillus brevis: the enzyme is oxygen-tolerant [Lan 2013]
Cloning in Levilactobacillus brevis: gene pduP, recombinant expression in Escherichia coli strain JCL166, strain JCL166 cannot grow anaerobically unless complemented by an exogenous fermentation pathway such as n-butanol biosynthesis. Recombinant coexpression of PduP with the enzymes of the n-butanol synthesis pathway in Synechococcus elongatus strain PCC 7942 results in autotrophic n-butanol production. PduP from Lactobacillus brevis produces more n-butanol than ethanol [Lan 2013]
Names used in Levilactobacillus brevis: CoA-acylating aldehyde dehydrogenase [Lan 2013]; coenzyme A-acylating aldehyde dehydrogenase [Lan 2013]; PduP [Lan 2013]

Protein in Thermoanaerobacterium saccharolyticum: formerly Clostridium thermosaccharolyticum [Bhandiwad 2014]
Natural substrates and products in Thermoanaerobacterium saccharolyticum: butanoyl-CoA + NADH + H+ -> butanal + CoA + NAD+ [Bhandiwad 2014]; butanoyl-CoA + NADPH + H+ -> butanal + CoA + NADP+ [Bhandiwad 2014]
Substrates and products in Thermoanaerobacterium saccharolyticum: butanoyl-CoA + FADH2 -> butanal + CoA + FAD [Bhandiwad 2014]
Cofactors in Thermoanaerobacterium saccharolyticum: NADH [Bhandiwad 2014]; NADPH [Bhandiwad 2014]
Specific activity in Thermoanaerobacterium saccharolyticum: 0.67 µmol/min/mg (pH 7.0, 55°C, substrate butanoyl-CoA) [Bhandiwad 2014]
Variants in Thermoanaerobacterium saccharolyticum: recombinant expression of the enzyme from Clostridium acetobutylicum strain ATCC 824 in Thermoanaerobacterium saccharolyticum strain DSM 8691 [Bhandiwad 2014]
pH optimum in Thermoanaerobacterium saccharolyticum: 7 (assay at) [Bhandiwad 2014]
Temperature optimum in Thermoanaerobacterium saccharolyticum: 55 °C (assay at) [Bhandiwad 2014]
Cloning in Thermoanaerobacterium saccharolyticum: gene bcd, the genes (crt, bcd, etfB, etfA, hbd, and thl) responsible for butyryl-CoA formation occur as a multi-gene operon, plasmid construction map for expressing individual genes of the n-butanol pathway, plasmids pHBD,pCRT,pBCD-etfAB, and pADHE, overview [Bhandiwad 2014]
Names used in Thermoanaerobacterium saccharolyticum: BCD [Bhandiwad 2014]; butyryl CoA dehydrogenase [Bhandiwad 2014]; Tthe_1660 [Bhandiwad 2014]

Protein in Synechococcus elongatus: studied in [Lan 2013]
Natural substrates and products in Synechococcus elongatus: butanoyl-CoA + NADH + H+ -> butanal + CoA + NAD+ [Lan 2013]
Cofactors in Synechococcus elongatus: NADH [Lan 2013]
Function in Synechococcus elongatus: metabolism (the oxygen sensitivity of CoA-acylating aldehyde dehydrogenase appears to be a key limiting factor for cyanobacteria to produce alcohols through the CoA-dependent route) [Lan 2013]
Variants in Synechococcus elongatus: design of a coenzyme A (CoA) dependent n-butanol biosynthesis pathway tailored to the metabolic physiology of the cyanobacterium Synechococcus elongatus PCC 7942 by incorporating an ATP driving force and a kinetically irreversible trap. Oxygen-sensitive CoA-acylating butyraldehyde dehydrogenase (Bldh) is exchanged for the oxygen-tolerant PduP from Salmonella enterica. Replacing Bldh with PduP in the n-butanol synthesis pathway results in n-butanol production to a cumulative titer of 404 mg/l with peak productivity of 51 mg/l per day, exceeding the base strain by 20fold. Anaerobic growth rescue of Escherichia coli strain JCL166 by overexpression of the Clostridium butanol pathway with different aldehyde dehydrogenases PduP [Lan 2013]
Oxidation stability in Synechococcus elongatus: oxygen sensitivity of CoA-acylating aldehyde dehydrogenase [Lan 2013]
Cloning in Synechococcus elongatus: gene bldh, recombinant expression in Escherichia coli strain JCL166, strain JCL166 cannot grow anaerobically unless complemented by an exogenous fermentation pathway such as n-butanol biosynthesis [Lan 2013]
Names used in Synechococcus elongatus: Bldh [Lan 2013]; CoA-acylating aldehyde dehydrogenase [Lan 2013]; CoA-acylating butyraldehyde dehydrogenase [Lan 2013]; coenzyme A-acylating aldehyde dehydrogenase [Lan 2013]

Protein in Clostridium saccharoperbutylacetonicum KCTC5577: studied in [Hwang 2014]
Natural substrates and products in Clostridium saccharoperbutylacetonicum KCTC5577: 4-hydroxybutanoyl-CoA + NADH + H+ -> 4-hydroxybutanal + CoA + NAD+ [Hwang 2014]; 4-hydroxybutanoyl-CoA + NADPH + H+ -> 4-hydroxybutanal + CoA + NADP+ [Hwang 2014]; butanoyl-CoA + NADH + H+ -> butanal + CoA + NAD+ [Hwang 2014]; butanoyl-CoA + NADPH + H+ -> butanal + CoA + NADP+ [Hwang 2014]

Protein in Thermoanaerobacterium saccharolyticum DSM 571: formerly Clostridium thermosaccharolyticum [Bhandiwad 2014]
Natural substrates and products in Thermoanaerobacterium saccharolyticum DSM 571: butanoyl-CoA + NADH + H+ -> butanal + CoA + NAD+ [Bhandiwad 2014]; butanoyl-CoA + NADPH + H+ -> butanal + CoA + NADP+ [Bhandiwad 2014]
Substrates and products in Thermoanaerobacterium saccharolyticum DSM 571: butanoyl-CoA + FADH2 -> butanal + CoA + FAD [Bhandiwad 2014]

Protein in Synechococcus elongatus PCC 7942: studied in [Lan 2013]
Natural substrates and products in Synechococcus elongatus PCC 7942: butanoyl-CoA + NADH + H+ -> butanal + CoA + NAD+ [Lan 2013]

References:
[Palosaari 1988] Palosaari, N.R.; Rogers, P. Purification and properties of the inducible coenzyme A-linked butyraldehyde dehydrogenase from Clostridium acetobutylicum (1988), J. Bacteriol., 170, 2971-2976.
[Hwang 2014] Hwang, H.J.; Park, J.H.; Kim, J.H.; Kong, M.K.; Kim, J.W.; Park, J.W.; Cho, K.M.; Lee, P.C. Engineering of a butyraldehyde dehydrogenase of Clostridium saccharoperbutylacetonicum to fit an engineered 1,4-butanediol pathway in Escherichia coli (2014), Biotechnol. Bioeng., 111, 1374-1384 .
[Lan 2013] Lan, E.; Ro, S.; Liao, J. Oxygen-tolerant coenzyme A-acylating aldehyde dehydrogenase facilitates efficient photosynthetic n-butanol biosynthesis in cyanobacteria (2013), Energy Environ. Sci., 6, 2672-2681 .
[Bhandiwad 2014] Bhandiwad, A.; Shaw, A.; Guss, A.; Guseva, A.; Bahl, H.; Lynd, L. Metabolic engineering of Thermoanaerobacterium saccharolyticum for n-butanol production (2014), Metab. Eng., 21, 17-25 .